RCP-Rab11 complex

Organism: Homo sapiens

Subunits:
Ras-related protein Rab-11A (RAB11A, UniProt P62491). The small GTPases Rab are key regulators of intracellular membrane trafficking, from the formation of transport vesicles to their fusion with membranes. Rabs cycle between an inactive GDP-bound form and an active GTP-bound form that is able to recruit to membranes different set of downstream effectors directly responsible for vesicle formation, movement, tethering and fusion. That Rab regulates endocytic recycling. Acts as a major regulator of membrane delivery during cytokinesis. Together with MYO5B and RAB8A participates in epithelial cell polarization. Together with RAB3IP, RAB8A, the exocyst complex, PARD3, PRKCI, ANXA2, CDC42 and DNMBP promotes transcytosis of PODXL to the apical membrane initiation sites (AMIS), apical surface formation and lumenogenesis. Together with MYO5B participates in CFTR trafficking to the plasma membrane and TF (Transferrin) recycling in nonpolarized cells. Required in a complex with MYO5B and RAB11FIP2 for the transport of NPC1L1 to the plasma membrane. Participates in the sorting and basolateral transport of CDH1 from the Golgi apparatus to the plasma membrane. Regulates the recycling of FCGRT (receptor of Fc region of monomeric Ig G) to basolateral membranes. May also play a role in melanosome transport and release from melanocytes.
Rab11 family-interacting protein 1 (RAB11FIP1, UniProt Q6WKZ4). A Rab11 effector protein involved in the endosomal recycling process. Also involved in controlling membrane trafficking along the phagocytic pathway and in phagocytosis.